Protein: CTDSPL2 (CTD small phosphatase like 2)
Species: Homo sapiens
Database: PhosphoSitePlus regulatory sites
Protein type: EC 3.1.3.-; Motility/polarity/chemotaxis; PHOSPHATASE; Phosphatase
UniProt: Q05D32

Modified sites with a known effect (3):
- T86 phosphorylation: DNNLITStPRAGEKP | process: cell cycle regulation; carcinogenesis, induced; cell motility, induced; cell growth, induced; transcription, inhibited | PMID 34813892
- S104 phosphorylation: ISRVRRKsQVNGEAG | process: cell cycle regulation; carcinogenesis, induced; cell motility, induced; cell growth, induced; transcription, inhibited | PMID 34813892
- S134 phosphorylation: EDNPSSGsPPRTTLL | process: cell cycle regulation; carcinogenesis, induced; cell motility, induced; cell growth, induced; transcription, inhibited | PMID 34813892
